Neurosteroid and sex steroid biosynthetic pathway in the human brain
Steroids and Alzheimer’s Disease: Changes Associated with Pathology and Therapeutic Potential. Yvette Akwa. Int J Mol Sci. 2020 Jul;21(13):4812. PMC7370115, F1

Neurosteroid and sex steroid biosynthetic pathway in the human brain. (A) The main steps of neuroactive steroid synthesis are shown. The initial and limiting step involves P450scc activity catalyzing the metabolism of cholesterol to pregnenolone (PREG), the precursor of all neurosteroids and sex steroids. Then, PREG is transformed to progesterone (PROG) and its 5α-reduced and 5α,3α-reduced metabolites (5α-DHP and allopregnanolone). These steps involve 3β-HSD and the 5α-reductase/3α-HSD complex enzymes. PREG and PROG are precursors of DHEA and androstenedione, respectively. PREGS and DHEAS are produced from PREG and DHEA by sulfotransferases and can in turn be desulfated by sulfatases. The so-called sex steroids are testosterone produced from androstenedione by 17β-HSD activity and E2 from testosterone aromatization. (B) Location of steroidogenic enzyme in the human brain regions. Enzyme mRNA, protein and activity are present, except for P450scc whose mRNA was only expressed. P450scc: P450side chain cleavage, 3β-HSD: 3β-hydroxysteroid dehydrogenase-Δ5 (Δ4 isomerase, 3α-HSD: hydrosteroid dehydrogenase, 3β-HST: 3β-hydroxysteroid sulfotransferase, 17β-HSD: 17β-hydroxysteroid dehydrogenase 5α-DHP: 5α-dihydroprogesterone; 3α,5α-THP: 3α,5α-tetrahydroprogesterone.

Text mining of the figure suggests these Mus musculus genes: oh, fc, st, Ht
